A compound

[Properties]
Formula: C31H50O3
Exact mass: 470.3760
Mol weight: 470.73

Name of this compound: Eburicoic acid
KEGG compound C14495

[Cross-references]
CAS: 560-66-7
PubChem: 17395495
ChEBI: 34734
KNApSAcK: C00023799
J-GLOBAL: J14.852K
